MNXR153182: cyclopropane fatty acid synthase (Phosphatidylglycerol, n-C16:0)

Reaction: 2 S-adenosyl-L-homocysteine (MNXM1102167) + cyclopropane phosphatidylglycerol dihexadec-9,10-cyclo-anoyl (MNXM736954) = 2 S-adenosyl-L-methionine (MNXM1363767) + Phosphatidylglycerol dihexadec-9-enoyl (MNXM739993)
Not balanced or not checked.
Compounds:
- S-adenosyl-L-homocysteine (MNXM1102167; chebi:57856), C14H20N6O5S, charge 0, SMILES NC1=NC=NC2=C1N=CN2[C@@H]1O[C@H](CSCC[C@H]([NH3+])C(=O)[O-])[C@@H](O)[C@H]1O
- cyclopropane phosphatidylglycerol dihexadec-9,10-cyclo-anoyl (MNXM736954; seedM:cpd15435)
- S-adenosyl-L-methionine (MNXM1363767; chebi:59789), C15H23N6O5S, charge 1, SMILES C[S+](CC[C@H]([NH3+])C(=O)[O-])C[C@H]1O[C@@H](N2C=NC3=C2N=CN=C3N)[C@H](O)[C@@H]1O
- Phosphatidylglycerol dihexadec-9-enoyl (MNXM739993; seedM:cpd15539)
EC numbers: 2.1.1.79 (cyclopropane-fatty-acyl-phospholipid synthase)

The same reaction in each source database:
- ModelSEED rxn08207 (cyclopropane fatty acid synthase (Phosphatidylglycerol, n-C16:0); CFAS160G): 2 S-Adenosyl-L-methionine + Phosphatidylglycerol dihexadec-9-enoyl = 2 S-Adenosyl-homocysteine + 2 H+ + cyclopropane phosphatidylglycerol dihexadec-9,10-cyclo-anoyl
